MIBiG BGC0001855: cuniculene 6A, cuniculene 6B

Organism: Aquimarina sp. Aq349 (NCBI taxon 1192023)
Biosynthetic class: PKS
Locus: UYXD01000003.1
Annotation: completeness unknown, quality questionable, entry retired (Reference sequence is missing gene calls, and no coordinates supplied by submitter).

Compounds
- cuniculene 6A: SMILES CCC(=C)CC(O)CC(O)C(C)\C=C\C(=C)C\C=C\C(=C)CC(O)=O
- cuniculene 6B: SMILES CCC(=C)CC(O)CC(O)C(C)\C=C\C(=C)C\C=C\C(=C)CC(=O)SCCNC(=O)CCNC(=O)C(O)C(C)(C)CO

References: PMID 31308532